Tryptophan metabolism in Escherichia coli ED1a
Subsystem of iECED1_1282, a genome-scale metabolic model of Escherichia coli ED1a. It holds 1 reaction and 1 gene.

1. Tryptophan transaminase, EC 2.6.1.27
   2-Oxoglutarate + L-Tryptophan <=> L-Glutamate + Indolepyruvate C11H8NO3  (cytosol)
   Genes: tyrB